Relations of Homo sapiens ZBED4 in Comparative Toxicogenomics Database, through Pathway Commons
Pathway Commons computed the links between genes from records about chemicals. Many just mean that two genes share a chemical or a treatment in the cited papers.

ZBED4 has its state changed by CXCL8 [PMID 25435355, 28238931]; HSPA1A [PMID 25435355, 31730894].
ZBED4 is affected by 2,3,7,8-tetrachlorodibenzodioxine [PMID 21570461, 22574217]; 2-methylcholine [PMID 21179406]; FR900359 [PMID 37730182]; aflatoxin B1 [PMID 22100608, 30157460]; all-trans-retinoic acid [PMID 33167477]; atrazine [PMID 22378314]; benzo[a]pyrene [PMID 25435355, 27901495, 30157460]; benzo[a]pyrene diol epoxide I [PMID 20382639]; benzo[e]pyrene [PMID 30157460]; caffeine [PMID 35688186]; cisplatin [PMID 27594783]; cyclosporin A [PMID 20106945]; dicrotophos [PMID 28302478]; doxorubicin [PMID 29803840]; lead(0) [PMID 28903495]; methapyrilene [PMID 30157460]; sodium arsenite [PMID 29301061]; urethane [PMID 28818685]; valproic acid [PMID 25979313, 29154799].